PEMT, phosphatidylethanolamine N-methyltransferase (Homo sapiens)
============================================================

Lipid-related gene in the LIPID MAPS Proteome Database (LMP002703). Gene ID 10400. UniProt Q9UBM1.

Synonyms: PEAMT; PEMPT; PEMT2; PNMT
Alternate names: phosphatidylethanolamine N-methyltransferase
Map Location: 17p11.2
EC Number: 2.1.1.17
Summary: Phosphatidylcholine (PC) is the most abundant mammalian phospholipid. This gene encodes an enzyme which converts phosphatidylethanolamine to phosphatidylcholine by sequential methylation in the liver. Another distinct synthetic pathway in nucleated cells converts intracellular choline to phosphatidylcholine by a three-step process. The protein isoforms encoded by this gene localize to the endoplasmic reticulum and mitochondria-associated membranes. Alternate splicing of this gene results in multiple transcript variants encoding different isoforms. [provided by RefSeq, May 2012]
Catalytic Activity: S-adenosyl-L-methionine + phosphatidyl-N- dimethylethanolamine = S-adenosyl-L-homocysteine + phosphatidylcholine.
Catalytic Activity: S-adenosyl-L-methionine + phosphatidyl-N- methylethanolamine = S-adenosyl-L-homocysteine + phosphatidyl-N- dimethylethanolamine.
Catalytic Activity: S-adenosyl-L-methionine + phosphatidylethanolamine = S-adenosyl-L-homocysteine + phosphatidyl-N-methylethanolamine. {ECO
Enzyme Regulation: The first methylation is rate-limiting.
Function: Catalyzes three sequential methylation reactions of phosphatidylethanolamine (PE) by AdoMet, thereby producing phosphatidylcholine (PC).
Pathway: Phospholipid metabolism; phosphatidylcholine biosynthesis.
Similarity: Belongs to the class VI-like SAM-binding methyltransferase superfamily. PEMT/PEM2 methyltransferase family.
Subcellular Location: Endoplasmic reticulum membrane {ECO
KEGG pathways: Glycerophospholipid metabolism
Reactome pathways: Synthesis of PC
GO function: phosphatidyl-N-dimethylethanolamine N-methyltransferase activity (IEA); phosphatidyl-N-methylethanolamine N-methyltransferase activity (IEA); phosphatidylethanolamine N-methyltransferase activity (TAS)
GO process: cell proliferation (TAS); glycerophospholipid biosynthetic process (TAS); lipid metabolic process (TAS); phosphatidylcholine biosynthetic process (TAS); phospholipid metabolic process (TAS); small molecule metabolic process (TAS)
GO component: endoplasmic reticulum membrane (TAS); integral component of membrane (IEA); mitochondrion (IEA)
Domains: Phosphatidyl-N-methylethanolamine/N-methyltransferase; Phospholipid methyltransferase